procymidone
Homo sapiens, Comparative Toxicogenomics Database, MeSH C035988

Procymidone results in decreased expression of mRNA:
- KLK3, MSMB (PMID 33932781)

Procymidone results in decreased activity of protein:
- AR (PMID 20821581)

Procymidone binds to protein:
- THRB (PMID 28973306)

Interactions in context:
- Dihydrotestosterone inhibits the reaction [procymidone results in increased activity of AR protein] (PMID 15064155)
- [procymidone co-treated with prochloraz co-treated with vinclozolin] inhibits the reaction [Dihydrotestosterone results in increased activity of AR protein] (PMID 26602169)
- [procymidone co-treated with vinclozolin] inhibits the reaction [Dihydrotestosterone results in increased activity of AR protein] (PMID 26602169)
- procymidone inhibits the reaction [[6-fluorotestosterone co-treated with Norgestrel] binds to and results in increased activity of AR protein] (PMID 33049310)
- procymidone inhibits the reaction [Dihydrotestosterone results in increased activity of AR protein] (PMID 10188193, 26602169)
- procymidone inhibits the reaction [Dihydrotestosterone results in increased expression of AR mRNA] (PMID 21310686)
- procymidone inhibits the reaction [Metribolone binds to and results in increased activity of AR protein] (PMID 15589981)
- procymidone inhibits the reaction [Metribolone binds to AR protein] (PMID 10188193)
- procymidone inhibits the reaction [Metribolone results in increased activity of AR protein] (PMID 10053169, 18324785)
- [procymidone co-treated with iprodione co-treated with cyprodinil co-treated with fludioxonil co-treated with cyhalothrin co-treated with 4-hydroxy-2-nonenal] results in decreased expression of CDH1 protein (PMID 34503147)
- [procymidone co-treated with iprodione co-treated with cyprodinil co-treated with fludioxonil co-treated with cyhalothrin] results in decreased expression of CDH1 protein (PMID 34503147)
- [procymidone co-treated with iprodione co-treated with cyprodinil co-treated with fludioxonil co-treated with cyhalothrin] results in increased expression of CYP3A4 mRNA (PMID 25028461)
- procymidone binds to and results in increased activity of ESR1 protein (PMID 33049310)
- procymidone binds to and results in increased activity of ESR2 protein (PMID 33049310)
- [fludioxonil co-treated with cyprodinil co-treated with procymidone co-treated with iprodione co-treated with cyhalothrin] results in increased phosphorylation of H2AX protein (PMID 22389207)
- [procymidone co-treated with iprodione co-treated with cyprodinil co-treated with fludioxonil co-treated with cyhalothrin co-treated with 4-hydroxy-2-nonenal] results in increased expression of H2AX protein (PMID 34503147)
- [procymidone co-treated with iprodione co-treated with cyprodinil co-treated with fludioxonil co-treated with cyhalothrin] results in increased expression of H2AX protein (PMID 34503147)
- procymidone binds to and results in increased activity of NR1I2 protein (PMID 21115097, 33049310)
- [procymidone co-treated with iprodione co-treated with cyprodinil co-treated with fludioxonil co-treated with cyhalothrin] results in increased activity of NR1I2 protein (PMID 25028461)
- procymidone binds to and results in increased activity of THRB protein (PMID 33049310)
- [procymidone co-treated with iprodione co-treated with cyprodinil co-treated with fludioxonil co-treated with cyhalothrin] affects the expression of TP53BP1 protein (PMID 34503147)
- [procymidone co-treated with iprodione co-treated with cyprodinil co-treated with fludioxonil co-treated with cyhalothrin co-treated with 4-hydroxy-2-nonenal] affects the expression of TP53BP1 protein (PMID 34503147)

Effects on cell and tissue processes:
- [procymidone co-treated with iprodione co-treated with cyprodinil co-treated with fludioxonil co-treated with cyhalothrin] affects ATP metabolic process, in Colon, Epithelial Cells, Cell Line (PMID 34503147)
- [[procymidone co-treated with iprodione co-treated with cyprodinil co-treated with fludioxonil co-treated with cyhalothrin] affects ATP metabolic process] which results in increased abundance of Adenosine Triphosphate, in Colon, Epithelial Cells, Cell Line (PMID 34503147)
- [procymidone co-treated with iprodione co-treated with cyprodinil co-treated with fludioxonil co-treated with cyhalothrin co-treated with 4-hydroxy-2-nonenal] affects ATP metabolic process, in Colon, Epithelial Cells, Cell Line (PMID 34503147)
- [[procymidone co-treated with iprodione co-treated with cyprodinil co-treated with fludioxonil co-treated with cyhalothrin co-treated with 4-hydroxy-2-nonenal] affects ATP metabolic process] which affects the abundance of Adenosine Triphosphate, in Colon, Epithelial Cells, Cell Line (PMID 34503147)
- [procymidone co-treated with iprodione co-treated with cyprodinil co-treated with fludioxonil co-treated with cyhalothrin co-treated with 4-hydroxy-2-nonenal] results in decreased cell-abiotic substrate adhesion, in Colon, Epithelial Cells, Cell Line (PMID 34503147)
- [procymidone co-treated with iprodione co-treated with cyprodinil co-treated with fludioxonil co-treated with cyhalothrin] results in decreased cell-abiotic substrate adhesion, in Colon, Epithelial Cells, Cell Line (PMID 34503147)
- [procymidone co-treated with iprodione co-treated with cyprodinil co-treated with fludioxonil co-treated with cyhalothrin co-treated with 4-hydroxy-2-nonenal] results in increased cell motility, in Colon, Epithelial Cells, Cell Line (PMID 34503147)
- [procymidone co-treated with iprodione co-treated with cyprodinil co-treated with fludioxonil co-treated with cyhalothrin] results in increased cell motility, in Colon, Epithelial Cells, Cell Line (PMID 34503147)
- [procymidone co-treated with iprodione co-treated with cyprodinil co-treated with fludioxonil co-treated with cyhalothrin co-treated with 4-hydroxy-2-nonenal] results in increased cell population proliferation, in Colon, Epithelial Cells, Cell Line (PMID 34503147)
- [procymidone co-treated with iprodione co-treated with cyprodinil co-treated with fludioxonil co-treated with cyhalothrin co-treated with 4-hydroxy-2-nonenal] results in increased cellular respiration, in Colon, Epithelial Cells, Cell Line (PMID 34503147)
- [procymidone co-treated with iprodione co-treated with cyprodinil co-treated with fludioxonil co-treated with cyhalothrin co-treated with 4-hydroxy-2-nonenal] results in increased DNA catabolic process, endonucleolytic, in Colon, Epithelial Cells, Cell Line (PMID 34503147)
- [procymidone co-treated with iprodione co-treated with cyprodinil co-treated with fludioxonil co-treated with cyhalothrin] results in increased DNA catabolic process, endonucleolytic, in Colon, Epithelial Cells, Cell Line (PMID 34503147)
- [procymidone co-treated with iprodione co-treated with cyprodinil co-treated with fludioxonil co-treated with cyhalothrin co-treated with 4-hydroxy-2-nonenal] results in increased homotypic cell-cell adhesion, in Colon, Epithelial Cells, Cell Line (PMID 34503147)
- [procymidone co-treated with iprodione co-treated with cyprodinil co-treated with fludioxonil co-treated with cyhalothrin] results in increased homotypic cell-cell adhesion, in Colon, Epithelial Cells, Cell Line (PMID 34503147)
